[2Fe-2S] iron-sulfur cluster biosynthesis

Organisms with evidence: Saccharomyces cerevisiae S288C, Homo sapiens, Bacillus subtilis subsp. subtilis str. 168, Escherichia coli str. K-12 substr. MG1655, Saccharomyces cerevisiae
Source: MetaCyc

Identifier: PWY-7250
Synonyms: [Fe-S] cluster biosynthesis; [2Fe-2S] cluster biosynthesis
Pathway class: Enzyme Cofactor Biosynthesis
Expected taxonomic range: Eukaryota; Bacteria; Archaea

Reactions in order:
1. L-cysteine + an [L-cysteine desulfurase] => L-alanine + an S-sulfanyl-[L-cysteine desulfurase] (EC 2.8.1.7; RXN-15881)
   enzyme: L-cysteine desulfurase [Saccharomyces cerevisiae], encoded by NFS1 (YCL017C); cofactors: pyridoxal 5'-phosphate; located in mitochondrion
   enzyme: cysteine desulfurase [Homo sapiens], encoded by NFS1 (HUSSY-08)
   enzyme: cysteine desulfurase [Bacillus subtilis], encoded by iscS (BSU29590)
   enzyme: cysteine desulfurase [Escherichia coli], encoded by iscS (b2530); located in cytosol
2. an S-sulfanyl-[L-cysteine desulfurase] + a [disordered-form [Fe-S] cluster scaffold protein] => an S-sulfanyl-[cysteine desulfurase]-[disordered-form scaffold protein] complex (RXN-14381)
   enzyme: ISU1 scaffold protein [Saccharomyces cerevisiae], encoded by ISU1 (YPL135W), ISU2
   enzyme: ISU2 scaffold protein, gene not recorded (protein ISU2 [Fe-s} cluster scaffold protein monomer)
   enzyme: scaffold protein for iron-sulfur cluster assembly [Escherichia coli], encoded by iscU (b2529); located in cytosol
3. an S-sulfanyl-[cysteine desulfurase]-[disordered-form scaffold protein] complex => a [cysteine desulfurase]-S-sulfanyl-[disordered-form scaffold protein] complex (EC 2.8.1.-; RXN-14384)
   enzyme: [cysteine desulfurase]-S-sulfanylcysteine:[acceptor protein]-cysteine sulfurtransferase [Saccharomyces cerevisiae], encoded by NFS1 (YCL017C); cofactors: pyridoxal 5'-phosphate; located in mitochondrion
4. L-cysteine + a [cysteine desulfurase]-S-sulfanyl-[disordered-form scaffold protein] complex => L-alanine + an S-sulfanyl-[cysteine desulfurase]-S-sulfanyl-[disordered-form scaffold protein] complex (EC 2.8.1.7; RXN-14385)
   enzyme: L-cysteine desulfurase [Saccharomyces cerevisiae], encoded by NFS1 (YCL017C); located in mitochondrion
5. an S-sulfanyl-[cysteine desulfurase]-S-sulfanyl-[disordered-form scaffold protein] complex => a [cysteine desulfurase]-(S-sulfanyl)2-[disordered-form scaffold protein] complex (EC 2.8.1.-; RXN-14386)
   enzyme: [cysteine desulfurase]-S-sulfanylcysteine:[acceptor protein]-cysteine sulfurtransferase [Saccharomyces cerevisiae], encoded by NFS1 (YCL017C); cofactors: pyridoxal 5'-phosphate; located in mitochondrion
6. a [cysteine desulfurase]-(S-sulfanyl)2-[disordered-form scaffold protein] complex + 2 Fe3+ => a [cysteine desulfurase]-[scaffold protein-(2Fe-2S)] complex (RXN-14387)
   enzyme: frataxin [Saccharomyces cerevisiae], encoded by YFH1 (YDL120W)
7. a [cysteine desulfurase]-[scaffold protein-(2Fe-2S)] complex + an [Fe-S cluster biosynthesis co-chaperone] => a [co-chaperone]-[scaffold protein-(2Fe-2S)] complex + an [L-cysteine desulfurase] (RXN-14388)
   enzyme: JAC1 co-chaperone [Saccharomyces cerevisiae], encoded by JAC1 (YGL018C); located in mitochondrial lumen
8. a [co-chaperone]-[scaffold protein-(2Fe-2S)] complex + an [Fe-S cluster biosynthesis chaperone]-ATP => a [chaperone-ATP]-[co-chaperone]-[scaffold protein-(2Fe-2S)] complex (RXN-14389)
   enzyme: SSQ1 chaperone [Saccharomyces cerevisiae], encoded by SSQ1 (YLR369W); located in mitochondrial lumen
9. a [chaperone-ATP]-[co-chaperone]-[scaffold protein-(2Fe-2S)] complex + an apo-iron-sulfur protein => a [chaperone-ADP]-[disordered-form scaffold protein] complex + an [Fe-S cluster biosynthesis co-chaperone] + an [2Fe-2S] cluster protein + phosphate (RXN-14390)
   enzyme: SSQ1 chaperone ATPase [Saccharomyces cerevisiae], encoded by SSQ1 (YLR369W); located in mitochondrial lumen
10. a [chaperone-ADP]-[disordered-form scaffold protein] complex + ATP => an [Fe-S cluster biosynthesis chaperone]-ATP + a [disordered-form [Fe-S] cluster scaffold protein] + ADP (EC 3.6.4.-; RXN-14391)
   enzyme: SSQ1 chaperone ATPase [Saccharomyces cerevisiae], encoded by SSQ1 (YLR369W); located in mitochondrial lumen
   enzyme: non-chaperonin molecular chaperone ATPase [Escherichia coli], encoded by hscA (b2526); located in cytosol

Genes (9): NFS1, iscS, ISU1, iscU, ISU2, YFH1, JAC1, SSQ1, hscA
